Thiamine diphosphate biosynthesis in Methylibium petroleiphilum (strain ATCC BAA-1232 / LMG 22953 / PM1)

Class: Cofactor biosynthesis

Member: Phosphomethylpyrimidine synthase, gene thiC (Mpe_A1610), UniProt A2SG83, EC 4.1.99.17
  5-amino-1-(5-phospho-beta-D-ribosyl)imidazole + S-adenosyl-L-methionine = 4-amino-2-methyl-5-(phosphooxymethyl)pyrimidine + CO + 5'-deoxyadenosine + formate + L-methionine + 3 H(+) [RHEA:24840]
  Cofactors: [4Fe-4S] cluster
  Evidence for the pathway: by sequence model
